Vulval development
Caenorhabditis elegans pathway, WikiPathways WP1453
Classified as: epidermal growth factor/neuregulin signaling pathway; Wnt signaling pathway; Notch signaling pathway; Ras mediated signaling pathway

"The C. elegans hermaphrodite vulva develops during postembryonic (larval) development from ventral epidermal precursors, and connects the developing uterus to the external environment. In the adult, the vulva is necessary for egg-laying (see Egg-laying) and for copulation with males (see Male mating behavior). Vulval development has attracted general interest for three main reasons. First, it serves as a paradigm for organogenesis. In particular, vulva development represents a well-understood case in which invariant development arises from multiple cell-cell interactions. It is also a striking example of tissue remodeling: the formation of a hole at a precise location in an organism. Second, it has been important for the genetic analyses of signaling and signal transduction by epidermal growth factor (EGF)-receptor LET-23 and RAS LET-60; (see RTKRas/MAP kinase signaling), LIN-12 (see LIN-12/Notch signaling in C. elegans), and WNT (see Wnt signaling), as well as the functions of the SynMuv and mediator proteins (see Transcriptional regulation). Third, it has become a paradigm for examining the interactions among regulatory pathways, notably the antagonism of EGF-receptor (LET-23) and Notch (LIN-12) pathways."

Vulval development

How the pathway is wired (the order is not curated; it follows the arrows of the diagram):
1. Generation of the anchor cell: Two somatic gonadal cells are specified to become the anchor cell through an AC/UV decision. -- Vulval precursor patterning: A signal from the gonad and signaling among the VPCs specifies three VPCs to generate vulval cells. Two types of vulval lineages, 1° and 2°, generate distinct sets of vulval cell progeny. Uninduced VPCs generate a 3° lineage, which make cells that fuse with the epidermis hyp7 cell. The VPCs adopt their fates in a precise spatial pattern of 3°-3°-2°-1°-2°-3°.
2. Vulval precursor patterning: A signal from the gonad and signaling among the VPCs specifies three VPCs to generate vulval cells. Two types of vulval lineages, 1° and 2°, generate distinct sets of vulval cell progeny. Uninduced VPCs generate a 3° lineage, which make cells that fuse with the epidermis hyp7 cell. The VPCs adopt their fates in a precise spatial pattern of 3°-3°-2°-1°-2°-3°. -- Generation of the adult cells: Unique patterns of gene expression are established among 22 nuclei to generate distinct cell biology in cells of seven types vulA, vulB1, vulB2, vulC, VulD, vulE, and vulF, which will go on to make the adult vulva.
3. Generation of the adult cells: Unique patterns of gene expression are established among 22 nuclei to generate distinct cell biology in cells of seven types vulA, vulB1, vulB2, vulC, VulD, vulE, and vulF, which will go on to make the adult vulva. -- Anchor cell invasion: The anchor cell extends a process to the center of the vulF cells and forms a hole in the epidermis.
4. Anchor cell invasion: The anchor cell extends a process to the center of the vulF cells and forms a hole in the epidermis. leads to Morphogenesis of the vulva: The seven types of vulval cells invaginate, and sequentially form seven distinct toroids, connects to the uterus, and everts as the hermaphrodite molts to adulthood. (dashed line)
5. Uterine patterning: The anchor cell (AC) induces the six pi cells to generate the utse cell and uv1 cells. The AC ultimately fuses with the utse cell, the uv1 cells attach to the vulF cells. -- Vulval precursor patterning: A signal from the gonad and signaling among the VPCs specifies three VPCs to generate vulval cells. Two types of vulval lineages, 1° and 2°, generate distinct sets of vulval cell progeny. Uninduced VPCs generate a 3° lineage, which make cells that fuse with the epidermis hyp7 cell. The VPCs adopt their fates in a precise spatial pattern of 3°-3°-2°-1°-2°-3°.
6. Generation of VPCs: Six vulval precursor cells (VPCs) are specified among the 11 Pn.p cells. -- Vulval precursor patterning: A signal from the gonad and signaling among the VPCs specifies three VPCs to generate vulval cells. Two types of vulval lineages, 1° and 2°, generate distinct sets of vulval cell progeny. Uninduced VPCs generate a 3° lineage, which make cells that fuse with the epidermis hyp7 cell. The VPCs adopt their fates in a precise spatial pattern of 3°-3°-2°-1°-2°-3°.
7. L1 -- L2
8. L2 -- L3
9. L3 -- L3 molt
10. L3 molt -- Mid L4
11. LET-23/LET-60 signaling [nucleus] leads to LIN-39 [nucleus]
12. LIN-39 [nucleus] inhibits EFF-1 [nucleus]
13. LIN-39 [nucleus] leads to Proliferation [nucleus] (dashed line)
14. LIN-39 [nucleus] leads to Responsiveness to LIN-3 [nucleus] (dashed line)
15. EFF-1 [nucleus] leads to Fusion with hyp7 [nucleus] (dashed line)
16. Generation of VPCs -- Vulval precursor patterning
17. Vulval precursor patterning -- Generation of the adult cells
18. Generation of the adult cells -- Anchor cell invasion
19. Anchor cell invasion -- Morphogenesis of the vulva
20. WNT Pathway [nucleus] leads to LIN-39 [nucleus]
21. MAB-5 [nucleus] inhibits LIN-39 [nucleus]

Also drawn, without a connecting line: VAB-19 [VulD]

Members (6): pat-3, vab-19, ina-1, mab-5, lin-39, eff-1

Diagram labels: Anchor cell; hyp7; ut1; uv3; uv2; ut2; uv1; VulD; ut3
Literature for components:
- VAB-19: PMID 21572423
- INA-1: PMID 21572423
References:
- Sternberg PW (2005) Vulval development. WormBook. PMID 18050418
- Ihara S et al. (2011) Basement membrane sliding and targeted adhesion remodels tissue boundaries during uterine-vulval attachment in Caenorhabditis elegans. Nat Cell Biol. PMID 21572423